Candidate Homo sapiens genes, from OCR of the figure and alias matching: AKT1, PRKDC, PTEN, GSK3B, AKT2, AKT3

Caption: Targeting GSK3β results in neuroprotection from IR-induced neurotoxicity. Model depicting potential targeting of GSK3β-NHEJ signaling pathway to decrease neurotoxicity and increase the therapeutic index of anti-glioma treatment. Inhibition of GSK3β results in the upregulation of DNA-PK dependent NHEJ repair in neural but not tumor cells. By targeting GSK3β, neurons, but not GBM cells, gain enhanced DNA repair functionality, and therefore protected from IR-induced neuronal cell death.
Paper: The role and clinical significance of DNA damage response and repair pathways in primary brain tumors. Wil L Santivasi, et al. Cell Biosci. 2013;3:10-10. PMC3573923, Figure 2
Pathway figure: Targeting GSK3B results in neuroprotection from IR-induced neurotoxicity
